Ortholog: sulfopyruvate decarboxylase subunit alpha
KEGG ortholog K06034
Symbol: comD
EC: 4.1.1.79

Reactions catalysed
* 3-Sulfopyruvate <=> Sulfoacetaldehyde + CO2 (R05774)

Pathways
* Methane metabolism (map00680)
* Metabolic pathways (map01100)
* Microbial metabolism in diverse environments (map01120)
* Biosynthesis of cofactors (map01240)

Modules
* Coenzyme M biosynthesis (M00358)

Functional classification
* Enzymes > 4. Lyases > 4.1  Carbon-carbon lyases > 4.1.1  Carboxy-lyases > 4.1.1.79  sulfopyruvate decarboxylase

Cross-references
* COG: COG4032
* GO: 0050545

References
* Graupner M et al. Identification of the gene encoding sulfopyruvate decarboxylase, an enzyme involved in biosynthesis of coenzyme M. J Bacteriol 182:4862-7 (2000) doi:10.1128/JB.182.17.4862-4867.2000
* Denger K et al. Bifurcated degradative pathway of 3-sulfolactate in Roseovarius nubinhibens ISM via sulfoacetaldehyde acetyltransferase and (S)-cysteate sulfolyase. J Bacteriol 191:5648-56 (2009) doi:10.1128/JB.00569-09
